# dTDP-4-amino-4,6-dideoxy-D-glucose ammonia-lyase (dTDP-3-oxo-4,6-dideoxy-D-glucose-forming)
KEGG reaction R08583

[Equation]
dTDP-4-amino-4,6-dideoxy-D-glucose + S-Adenosyl-L-methionine + Reduced acceptor <=> dTDP-3-oxo-4,6-dideoxy-D-glucose + Ammonia + L-Methionine + 5'-Deoxyadenosine + Acceptor

[Compounds]
- Ammonia (C00014, NH3)
- S-Adenosyl-L-methionine (C00019, C15H22N6O5S)
- Acceptor (C00028)
- Reduced acceptor (C00030)
- L-Methionine (C00073, C5H11NO2S)
- dTDP-4-amino-4,6-dideoxy-D-glucose (C04268, C16H27N3O14P2)
- 5'-Deoxyadenosine (C05198, C10H13N5O3)
- dTDP-3-oxo-4,6-dideoxy-D-glucose (C11909, C16H24N2O14P2)

[Substrate-product pairs]
- S-Adenosyl-L-methionine / L-Methionine (RC00021)
- dTDP-4-amino-4,6-dideoxy-D-glucose / dTDP-3-oxo-4,6-dideoxy-D-glucose (RC02360)

[Pathways]
- Polyketide sugar unit biosynthesis (map00523)
- Metabolic pathways (map01100)
- Biosynthesis of secondary metabolites (map01110)
- Biosynthesis of nucleotide sugars (map01250)

[Modules]
- dTDP-D-desosamine biosynthesis (M00797)

[Enzymes]
- dTDP-4-amino-4,6-dideoxy-D-glucose ammonia-lyase (EC 4.3.1.30)

[Orthologs]
- dTDP-4-amino-4,6-dideoxy-D-glucose ammonia-lyase (desII, eryCV, K13309)

[Comment]
- radical SAM

[Cross-references]
- RHEA: 39650
